Pathway figure: ECA biosynthetic pathway
Paper: Identification of the Structural Gene for the TDP-Fuc4NAc:Lipid II Fuc4NAc Transferase Involved in Synthesis of Enterobacterial Common Antigen in Escherichia coli K-12. Arifur Rahman, et al. J Bacteriol. 2001 Nov;183(22):6509-6516. PMC95479, F1
Possible Homo sapiens genes, matched automatically to the figure's text: GLE1, COL14A1

Caption: ECA biosynthetic pathway. The genetic determinants of the enzymes involved in the biosynthesis of ECA are indicated next to the reaction catalyzed by the respective enzyme. Abbreviations: Und-P, undecaprenylmonophosphate; Und-PP, undecaprenylpyrophosphate; GlcNAc, N-acetyl-d-glucosamine; ManNAcA, N-acetyl-d-mannosaminuronic acid; FucNH2, 4-amino-4,6-dideoxy-d-galactose; Fuc4NAc, 4-acetamido-4,6-dideoxy-d-galactose; Glc1-P, glucose-1-phosphate; PPi, inorganic pyrophosphate; αKG, α-ketoglutaric acid; acetyl-CoA, acetyl-coenzyme A; CoASH, coenzyme A; ECAPG, the phosphoglyceride-linked form of ECA.
